MNXR200629: 4-galactosyl-N-acetylglucosaminide 3-alpha-L-fucosyltransferase

Reaction: GDP (MNXM1103285) + beta-D-Gal-(1->4)-[alpha-L-Fuc-(1->3)]-alpha-D-GlcNAc-(1->2)-[alpha-D,D-Hep-(1->3)]3-alpha-D-Glu-(1->3)-[alpha-D-Glu-(1->6)]3-alpha-D,D-Hep-(1->3)-beta-L-Fuc-(1->3)-alpha-D-GlcNAc-diphospho-ditrans,octacis-undecaprenol (MNXM1560188) + H(+) (MNXM1) = GDP-beta-L-fucose (MNXM1364176) + beta-D-Gal-(1->4)-alpha-D-GlcNAc-(1->2)-[alpha-D,D-Hep-(1->3)]3-alpha-D-Glu-(1->3)-[alpha-D-Glu-(1->6)]3-alpha-D,D-Hep-(1->3)-beta-L-Fuc-(1->3)-alpha-D-GlcNAc-diphospho-ditrans,octacis-undecaprenol (MNXM1560187)
Mass and charge balanced.
Compounds:
- GDP (MNXM1103285; chebi:58189), C10H12N5O11P2, charge -3, SMILES NC1=NC2=C(N=CN2[C@@H]2O[C@H](COP(=O)([O-])OP(=O)([O-])[O-])[C@@H](O)[C@H]2O)C(=O)N1
- beta-D-Gal-(1->4)-[alpha-L-Fuc-(1->3)]-alpha-D-GlcNAc-(1->2)-[alpha-D,D-Hep-(1->3)]3-alpha-D-Glu-(1->3)-[alpha-D-Glu-(1->6)]3-alpha-D,D-Hep-(1->3)-beta-L-Fuc-(1->3)-alpha-D-GlcNAc-diphospho-ditrans,octacis-undecaprenol (MNXM1560188; metacycM:CPD2DNV-34), C141H234N2O74P2, charge -2, SMILES CC(=O)N[C@H]1[C@@H](O[C@@H]2[C@@H](O[C@@H]3[C@H](O)[C@@H](O[C@@H]4[C@H](O)[C@@H](O[C@@H]5[C@@H](O)[C@@H](O[C@@H]6[C@@H](O)[C@@H](OC[C@H]7O[C@H](OC[C@H]8O[C@H](O[C@H](CO)[C@H]9O[C@H](O[C@H]%10[C@H](O)[C@@H](O[C@H]%11[C@H](O)[C@@H](CO)O[C@H](OP(=O)([O-])OP(=O)([O-])OC/C=C(/C)CC/C=C(/C)CC/C=C(/C)CC/C=C(/C)CC/C=C(/C)CC/C=C(/C)CC/C=C(/C)CC/C=C(/C)CC/C=C(\C)CC/C=C(\C)CCC=C(C)C)[C@@H]%11NC(C)=O)O[C@@H](C)[C@H]%10O)[C@@H](O)[C@@H](O)[C@@H]9O)[C@H](O)[C@@H](O)[C@@H]8O)[C@H](O)[C@@H](O)[C@@H]7O)O[C@H](CO)[C@H]6O)O[C@H](CO)[C@H]5O)O[C@H]([C@H](O)CO)[C@H]4O)O[C@H]([C@H](O)CO)[C@H]3O)O[C@H]([C@H](O)CO)[C@@H](O)[C@@H]2O)O[C@H](CO)[C@@H](O[C@@H]2O[C@H](CO)[C@H](O)[C@H](O)[C@H]2O)[C@@H]1O[C@@H]1O[C@@H](C)[C@@H](O)[C@@H](O)[C@@H]1O
- H(+) (MNXM1; mnx:PROTON), H, charge 1, SMILES [H+]
- GDP-beta-L-fucose (MNXM1364176; chebi:57273), C16H23N5O15P2, charge -2, SMILES C[C@@H]1O[C@H](OP(=O)([O-])OP(=O)([O-])OC[C@H]2O[C@@H](N3C=NC4=C3N=C(N)NC4=O)[C@H](O)[C@@H]2O)[C@@H](O)[C@H](O)[C@@H]1O
- beta-D-Gal-(1->4)-alpha-D-GlcNAc-(1->2)-[alpha-D,D-Hep-(1->3)]3-alpha-D-Glu-(1->3)-[alpha-D-Glu-(1->6)]3-alpha-D,D-Hep-(1->3)-beta-L-Fuc-(1->3)-alpha-D-GlcNAc-diphospho-ditrans,octacis-undecaprenol (MNXM1560187; metacycM:CPD2DNV-33), C135H224N2O70P2, charge -2, SMILES CC(=O)N[C@H]1[C@@H](O[C@@H]2[C@@H](O[C@@H]3[C@H](O)[C@@H](O[C@@H]4[C@H](O)[C@@H](O[C@@H]5[C@@H](O)[C@@H](O[C@@H]6[C@@H](O)[C@@H](OC[C@H]7O[C@H](OC[C@H]8O[C@H](O[C@H](CO)[C@H]9O[C@H](O[C@H]%10[C@H](O)[C@@H](O[C@H]%11[C@H](O)[C@@H](CO)O[C@H](OP(=O)([O-])OP(=O)([O-])OC/C=C(/C)CC/C=C(/C)CC/C=C(/C)CC/C=C(/C)CC/C=C(/C)CC/C=C(/C)CC/C=C(/C)CC/C=C(/C)CC/C=C(\C)CC/C=C(\C)CCC=C(C)C)[C@@H]%11NC(C)=O)O[C@@H](C)[C@H]%10O)[C@@H](O)[C@@H](O)[C@@H]9O)[C@H](O)[C@@H](O)[C@@H]8O)[C@H](O)[C@@H](O)[C@@H]7O)O[C@H](CO)[C@H]6O)O[C@H](CO)[C@H]5O)O[C@H]([C@H](O)CO)[C@H]4O)O[C@H]([C@H](O)CO)[C@H]3O)O[C@H]([C@H](O)CO)[C@@H](O)[C@@H]2O)O[C@H](CO)[C@@H](O[C@@H]2O[C@H](CO)[C@H](O)[C@H](O)[C@H]2O)[C@@H]1O
EC numbers: 2.4.1.152 (4-galactosyl-N-acetylglucosaminide 3-alpha-L-fucosyltransferase)

The same reaction in each source database:
- MetaCyc RXN2DNV-28: GDP-beta-L-fucose + beta-D-Gal-(1->4)-alpha-D-GlcNAc-(1->2)-[alpha-D,D-Hep-(1->3)]3-alpha-D-Glu-(1->3)-[alpha-D-Glu-(1->6)]3-alpha-D,D-Hep-(1->3)-beta-L-Fuc-(1->3)-alpha-D-GlcNAc-diphospho-ditrans,octacis-undecaprenol => beta-D-Gal-(1->4)-[alpha-L-Fuc-(1->3)]-alpha-D-GlcNAc-(1->2)-[alpha-D,D-Hep-(1->3)]3-alpha-D-Glu-(1->3)-[alpha-D-Glu-(1->6)]3-alpha-D,D-Hep-(1->3)-beta-L-Fuc-(1->3)-alpha-D-GlcNAc-diphospho-ditrans,octacis-undecaprenol + H+ + GDP
